Regulon: PyrR regulon
Species: Staphylococcus haemolyticus JCSC1435
Database: RegPrecise 3
Biological process: Pyrimidine metabolism
Effector: PyrR
Regulator family: RF00515
Regulog: PyrR - Staphylococcaceae
Regulator type: RNA regulatory element
Size: 9 genes in 2 operons
Method: comparative genomics reconstruction; positions are relative to the first gene's start codon

Regulated operons:
Operon pyrP-pyrB-pyrC-carA-carB-pyrF-pyrE-SH1708
  Element: AAAGACCTTTTAAAT... at -234 (score 20.9)
  pyrP (SH1715): Uracil permease
  pyrB (SH1714): Aspartate carbamoyltransferase (EC 2.1.3.2)
  pyrC (SH1713): Dihydroorotase (EC 3.5.2.3)
  carA (SH1712): Carbamoyl-phosphate synthase small chain (EC 6.3.5.5)
  carB (SH1711): Carbamoyl-phosphate synthase large chain (EC 6.3.5.5)
  pyrF (SH1710): Orotidine 5'-phosphate decarboxylase (EC 4.1.1.23)
  pyrE (SH1709): Orotate phosphoribosyltransferase (EC 2.4.2.10)
  SH1708: Conserved hypothetical protein
Operon pyrR
  Element: CGGTGTCTTTAAAAG... at -206 (score 25.9)
  pyrR (SH1716): Uracil phosphoribosyltransferase (EC 2.4.2.9) / Pyrimidine operon regulatory protein PyrR
